Possible Homo sapiens genes, matched automatically to the figure's text: GDF7, ETS1, BMPR2, SMAD9, SMAD1, SMAD5, SMAD4, CDH2

Caption: Mechanism of GDF7 hypomethylation in glaucoma pathogenesis. The hypomethylation of the GDF7 promoter, mediated by TET enzymes, augments both the transcription and translation of GDF7. Once secreted, GDF7 activates the BMPR2/Smad signaling pathway, which is implicated in the upregulation of fibrotic gene expression, including α-SMA, FN, and Collagen I, thereby contributing to TM fibrosis. It is hypothesized that a positive feedback loop, maintained by GDF7-induced TET activation, perpetuates this signaling pathway. The application of a GDF7-neutralizing antibody (nGDF7) disrupts this cascade by preventing GDF7 from binding to its receptor
Paper: Epigenetics of glaucoma in the trabecular meshwork. Zhihao Liu, et al. Clin Epigenetics. 2026;18(NA). PMC12837036, F2
Pathway figure: GDF7 hypomethylation in glaucoma pathogenesis
